Relations of Homo sapiens KLRG2 in Comparative Toxicogenomics Database, through Pathway Commons
This database curates links between chemicals and genes. Its gene-to-gene pairs are inferred by rule, often only because both genes are linked to the same chemical, so the cited papers may not show a direct effect.

KLRG2 has its expression controlled by NOG [PMID 27188386].
KLRG2 is affected by 17beta-estradiol [PMID 19167446]; 3,4-dichloroaniline [PMID 24172598]; N(alpha)-methyl-L-tryptophan [PMID 31054353]; Resveratrol [PMID 19167446]; aflatoxin M1 [PMID 30928695]; aldehyde [PMID 25014914]; benzo[a]pyrene [PMID 27901495]; butanal [PMID 26079696]; cisplatin [PMID 27392435]; coumestrol [PMID 19167446]; diuron [PMID 24172598]; dorsomorphin [PMID 27188386]; entinostat [PMID 26272509, 27188386]; formaldehyde [PMID 27664576]; hydroquinone [PMID 31256213]; nickel atom [PMID 24768652, 25583101]; panobinostat [PMID 26272509, 27188386]; pentanal [PMID 26079696]; propanal [PMID 26079696]; sodium dodecyl sulfate [PMID 31734321]; trichostatin A [PMID 24935251]; valproic acid [PMID 21427059, 23179753, 24383497, 24935251, 26272509, 27188386 and 1 more]; zoledronic acid [PMID 24714768].